Equation: 5,6-dihydrouracil + O2 = uracil + H2O2
Participants:
- 5,6-dihydrouracil: CHEBI:15901; formula C4H6N2O2, charge 0; SMILES O=C1CCNC(=O)N1
- O2 [dioxygen]: CHEBI:15379; formula O2, charge 0; SMILES O=O
- uracil: CHEBI:17568; formula C4H4N2O2, charge 0; SMILES O=c1cc[nH]c(=O)[nH]1
- H2O2 [hydrogen peroxide]: CHEBI:16240; formula H2O2, charge 0; SMILES OO
Reaction SMILES (left to right): O=C1CCNC(=O)N1.O=O>>O=C1C=CNC(=O)N1.[H]OO[H]
Status: approved, chemically balanced.

Enzyme classification: EC 1.3.3.7, dihydrouracil oxidase
Gene Ontology function: GO:0047857 dihydrouracil oxidase activity
Cross-references: MetaCyc DIHYDROURACIL-OXIDASE-RXN; KEGG R00975
Comment: Published in: Owaki, J., Uzura, K., Minami, Z. and Kusai, K. Partial-purification and characterization of dihydrouracil oxidase, a flavoprotein from Rhodotorula glutinis. J. Ferment. Technol. 64 (1986) 205–210.
Rhea entry RHEA:12384.
